Receptor: PTCH2+SMO
Organism: Homo sapiens

Ligands in cell-cell communication lists:
DHH (Desert hedgehog protein): listed by CellChatDB (via LIANA), CellChatDB v2, LIANA consensus; HH signalling; secreted signaling; KEGG: hsa04340; PMID 25701396
IHH (Indian hedgehog protein): listed by CellChatDB (via LIANA), CellChatDB v2, LIANA consensus; HH signalling; secreted signaling; KEGG: hsa04340; PMID 25701396
SHH (Sonic hedgehog protein): listed by CellChatDB (via LIANA), CellChatDB v2, LIANA consensus; HH signalling; secreted signaling; KEGG: hsa04340; PMID 25701396
BOC (Brother of CDO): listed by OmniPath ligrecextra; stimulation
CDON (Cell adhesion molecule-related/down-regulated by oncogenes): listed by OmniPath ligrecextra; stimulation
GAS1 (Growth arrest-specific protein 1): listed by OmniPath ligrecextra; stimulation
HHIP (Hedgehog-interacting protein): listed by OmniPath ligrecextra; inhibition
LRP2 (Low-density lipoprotein receptor-related protein 2): listed by OmniPath ligrecextra; stimulation